An enzyme

Name of this enzyme: Deleted entry
EC 2.6.1.20
Class: Transferases > Transferring nitrogenous groups > Transaminases

## Comment
  Deleted entry: tyrosine-pyruvate transaminase

## History
  EC 2.6.1.20 created 1965, deleted 1972
